MNXR145270: reaction in the MetaNetX namespace

Reaction: 2 PMF [side 1] + H2 [side 2] + Menaquinone 6 [side 1] = 2 PMF [side 2] + menaquinol-6 [side 1]
Not balanced or not checked. Transport between compartments.
Compounds:
- PMF (MNXM01; mnx:PMF), H, charge 1, SMILES [H+]
- H2 (MNXM1108018; chebi:18276), H2, charge 0, SMILES [H][H]
- Menaquinone 6 (MNXM727390; biggM:mqn6)
- menaquinol-6 (MNXM7517; chebi:84536), C41H58O2, charge 0, SMILES CC(C)=CCC/C(C)=C/CC/C(C)=C/CC/C(C)=C/CC/C(C)=C/CC/C(C)=C/CC1=C(C)C(O)=C2C=CC=CC2=C1O

The same reaction in each source database:
- BiGG HYDA1: 2 H+ [extracellular] + Menaquinol 6 [cytosol] = 2 H+ [cytosol] + Hydrogen [extracellular] + Menaquinone 6 [cytosol]
